LTF: innate immunity interactions
Curated in InnateDB. Organism: Homo sapiens.

LTF physically associates with CD14 (physical association; CD14 DNA). affinity chromatography technology, PMID 11083760